2,3-di-O-geranyl-sn-glycerol-1-phospho-3'-sn-glycerol (cpd15842) in ModelSEED biochemistry

formula C46H78O8P, charge -1, mass 789.0

Synonyms: 2,3-di-O-geranyl-sn-glycerol-1-phospho-3’-sn-glycerol

BiGG dggpg

Formed in:
- H2O + 2,3-di-O-geranyl-sn-glycerol-1-phospho-3'-sn-glycerol phosphate <=> Phosphate + 2,3-di-O-geranyl-sn-glycerol-1-phospho-3'-sn-glycerol (rxn10487)
Consumed in:
- 8 NADPH + 8 H+ + 2,3-di-O-geranyl-sn-glycerol-1-phospho-3'-sn-glycerol <=> 8 NADP + 2,3-di-O-phytanyl-sn-glycerol-1-phospho-3'-sn-glycerol (rxn10441)